# Mycobacterium phage DNA polymerase exonuclease subunit
KEGG ortholog K27729

Functional classification
- KEGG Orthology (KO) > Not Included in Pathway or Brite > Unclassified: genetic information processing > Viral proteins
